Organism: Rhizobium leguminosarum bv. viciae 3841
Source: RegPrecise 3
Regulator type: RNA regulatory element
Size: 5 genes in 2 operons
Method: comparative genomics reconstruction; positions are relative to the first gene's start codon

Regulated operons:
- amt1-amt2-ucaA-ucaB. Element: GACCGGGACGGCCCG... at -74 (score 37.1). Genes: amt1 (pRL90291): Urea carboxylase-related aminomethyltransferase (EC 2.1.2.10); amt2 (pRL90292): Urea carboxylase-related aminomethyltransferase (EC 2.1.2.10); ucaA (pRL90293): Urea carboxylase (EC 6.3.4.6); ucaB (pRL90294): Allophanate hydrolase (EC 3.5.1.54).
- ykkc. Element: ATCGCAGACGACTGC... at -75 (score 29.5). Genes: ykkc (RL2561): Quaternary ammonium compound-resistance protein sugE.

Regulon: mini-ykkC regulon
Biological process: Multidrug resistance
Regulator family: RF01068
Regulog: mini-ykkC - Rhizobiales
